Reaction: H2O + (NAcGlc-NAcMur-L-Ala-D-Glu-DAP-D-Ala)2 <-> 2 NAcGlc-NAcMur-L-Ala-D-Glu-DAP-D-Ala (SABIO-RK)

Escherichia coli: Acting on peptide bonds (peptide hydrolases) (EC 3.4), ampH (P0AD70). Source: AmpH, a bifunctional DD-endopeptidase and DD-carboxypeptidase of Escherichia coli (PMID 22001512).
  (NAcGlc-NAcMur-L-Ala-D-Glu-DAP-D-Ala)2 + H2O => NAcGlc-NAcMur-L-Ala-D-Glu-DAP-D-Ala; rate law Michaelis-Menten; recombinant; 37 °C; concentration((NAcGlc-NAcMur-L-Ala-D-Glu-DAP-D-Ala)2) 4e-06 to 8e-05 M, Km((NAcGlc-NAcMur-L-Ala-D-Glu-DAP-D-Ala)2) 0.000134 ± 2.5e-05 M, kcat 0.09 s^-1, concentration(unknown compound) 4e-07 M, Vmax 2.7e-06 ± 2.6e-07 mol s^-1 g^-1, kcat/Km((NAcGlc-NAcMur-L-Ala-D-Glu-DAP-D-Ala)2) 670 M^-1 s^-1